Type: synthetic organic

Targets:
δ receptor [OPRD1] (agonist, full agonist; pKi 6.7; human; PMID 9686407)
κ receptor [OPRK1] (agonist, partial agonist; pKi 6.9; human; PMID 9686407)
μ receptor [OPRM1] (agonist, full agonist, selective; pKi 9.7; human; PMID 9686407)
μ receptor [OPRM1] (agonist, full agonist; pEC50 10.5; human; PMID 37658878)
μ receptor [Oprm1] (agonist, full agonist; pKi 8.2; rat; PMID 37658878)

Ligand: etonitazene